Pathway figure: microRNAs in cancer
Paper: microRNAs in cancer. Gianpiero Di Leva, et al. Annu Rev Pathol. ;9:287-314. PMC4009396, Figure 2
Automatic matches of the figure's words to Homo sapiens gene names (unchecked): DROSHA, DGCR8, XPO5, AGO2

Caption: The canonical miRNA biogenesis pathway and miR-RISC activity are schematically represented. In red, steps commonly deregulated in cancer are reported and visually associated to the miRNA dysregulation identified in cancer. RNA binding protein abbreviated as RBP. ceRNAs represented in blue. CH3, methylation; Ac, acetylation.
